IVD (Homo sapiens): relations recorded in Recon X
These relations were computed from reaction records, so a cited paper may support only one of the underlying steps.

IVD catalyses a step that follows the step catalysed by ACADL [PMID 1047780, 8973539, 9214289, 9469587, 9819701, 10407780 and 2 more]; ACADM [PMID 1047780, 8973539, 9214289, 9469587, 9819701, 10407780 and 1 more]; ACADSB [PMID 1047780, 8973539, 9214289, 9469587, 9819701, 10407780 and 1 more]; ACOX1 [PMID 1047780, 8973539, 9214289, 10407780, 11135616, 11356167]; BCKDHA [PMID 1429740, 2365818, 2914958, 7640268, 9214289]; BCKDHB [PMID 1429740, 2365818, 2914958, 7640268, 9214289]; DBT [PMID 1429740, 2365818, 2914958, 7640268, 9214289]; DLD [PMID 1429740, 2365818, 2914958, 7640268, 9214289]; ETFA [PMID 3170610, 7601336, 9214289]; ETFB [PMID 3170610, 7601336, 9214289]; GLYAT [PMID 3707752, 9214289]; LEFTY1 [PMID 3597357, 9214289]; PYCR1 [PMID 3597357, 9214289]; PYCR2 [PMID 3597357, 9214289]; PYCR3 [PMID 3597357, 9214289]; SDHA [PMID 6945861, 9214289]; SDHB [PMID 6945861, 9214289]; SDHC [PMID 6945861, 9214289]; SDHD [PMID 6945861, 9214289]; SLC27A2 [PMID 8943006, 11356170].
IVD catalyses a step that precedes the step catalysed by CAT [PMID 8769411, 8943006, 11356170, 18634816, 18634817, 19382904 and 1 more]; GLYAT [PMID 657530, 9214289, 11406611]; HSD17B4 [PMID 8943006, 11356170]; LEFTY1 [PMID 3597357, 9214289]; MCCC1 [PMID 3597357, 6928646, 7356336, 7640268, 9214289, 11170888 and 3 more]; MCCC2 [PMID 3597357, 6928646, 7356336, 7640268, 9214289, 11170888 and 3 more]; PYCR1 [PMID 3597357, 9214289]; PYCR2 [PMID 3597357, 9214289]; PYCR3 [PMID 3597357, 9214289]; TUBA8 [PMID 8943006, 10709654, 11356170].
IVD controls consumption of (25R)-3alpha,7alpha,12alpha-trihydroxy-5beta-cholestan-26-oyl-CoA(4-) [PMID 8943006, 11356170]; FAD [PMID 9214289]; isovaleryl-CoA(4-) [PMID 3597357, 6928646, 7640268, 9214289].
IVD controls production of 3-methylbut-2-enoyl-CoA(4-) [PMID 3597357, 6928646, 7640268, 9214289]; 3alpha,7alpha,12alpha-trihydroxy-5beta-cholest-24-en-26-oyl-CoA [PMID 8943006, 11356170]; hydrogen peroxide [PMID 8943006, 11356170].